Reaction: H(+) [side 1] + ADP [side 1] + 2-O-geranylgeranyl-3-O-geranylfarnesyl-sn-glycero-1-phospho-1'-myo-inositol [side 2] + phosphate [side 1] = ATP [side 1] + 2-O-geranylgeranyl-3-O-geranylfarnesyl-sn-glycero-1-phospho-1'-myo-inositol [side 1] + H2O [side 1]
Mass and charge balanced. Transport between compartments.
Compounds:
- H(+) (MNXM1; mnx:PROTON), H, charge 1, SMILES [H+]
- ADP (MNXM40333; chebi:456216), C10H12N5O10P2, charge -3, SMILES NC1=NC=NC2=C1N=CN2[C@@H]1O[C@H](COP(=O)([O-])OP(=O)([O-])[O-])[C@@H](O)[C@H]1O
- 2-O-geranylgeranyl-3-O-geranylfarnesyl-sn-glycero-1-phospho-1'-myo-inositol (MNXM45092; metacycM:CPD-12455), C54H90O11P, charge -1, SMILES CC(C)=CCC/C(C)=C/CC/C(C)=C/CC/C(C)=C/CC/C(C)=C/COC[C@@H](COP(=O)([O-])O[C@@H]1[C@H](O)[C@H](O)[C@@H](O)[C@H](O)[C@H]1O)OC/C=C(\C)CC/C=C(\C)CC/C=C(\C)CCC=C(C)C
- phosphate (MNXM9; chebi:43474), HO4P, charge -2, SMILES [H]OP(=O)([O-])[O-]
- ATP (MNXM3; chebi:30616), C10H12N5O13P3, charge -4, SMILES NC1=NC=NC2=C1N=CN2[C@@H]1O[C@H](COP(=O)([O-])OP(=O)([O-])OP(=O)([O-])[O-])[C@@H](O)[C@H]1O
- H2O (WATER; mnx:WATER), H2O, charge 0, SMILES [H]O[H]

The same reaction in each source database:
- ModelSEED: H2O [inside] + ATP [inside] + C20-C25 archaetidylinositol [inside] = ADP [inside] + Phosphate [inside] + H+ [inside] + C20-C25 archaetidylinositol [outside]

Names: Mg2+-ATPase; 3.6.3.1-RXN.ce.metaexp.CPD-12455_CPD-12455; ATP phosphohydrolase (phospholipid-flipping); aminophospholipid-transporting ATPase; flippase; phospholipid-translocating ATPase
EC numbers: 3.6.3.1 (Transferred entry: 7.6.2.1)
Source identifiers: ModelSEED rxn18196
MetaNetX MNXR174524
